Reaction catalysed:
- a [protein]-L-serine + a [protein]-L-cysteine = a [protein] with lanthionine cross-link + H2O (overall reaction)
- a [protein]-L-threonine + a [protein]-L-cysteine = a [protein] with 3-methyllanthionine cross-link + H2O (overall reaction)

This is EC 3.13.2.4, lanthipeptide synthase.
Class: Hydrolases (EC 3.-.-.-) > Acting on carbon-sulfur bonds (EC 3.13.-.-) > Thioether and trialkylsulfonium hydrolases (EC 3.13.2.-)
Comments:
- The lanthipeptides are a family of ribosomally synthesized and post-translationally modified peptides (RiPPs) that is characterized by the presence of multiple lanthionine (Lan) and 3-methyllanthionine (MeLan) crosslinks, which are formed by lanthipeptide synthases.
- These enzymes catalyze dehydration of Ser/Thr residues, followed by intramolecular addition of the thiol group of a Cys residue to the dehydro amino acids, which results in the formation of the thioether crosslinks of (methyl)lanthionine.
